Candidate Homo sapiens genes, from OCR of the figure and alias matching: SNAP25, DYNLL1, TIMM8A, DBNL

Caption: The ABP1 auxin signaling pathway. Extracellular-localized ABP1 is tethered to the plasma membrane by CBP1. ABP1 interacts with TMK receptors in an auxin-dependent manner. ROP activity is regulated downstream of auxin perception by the ABP1-TMK complex. In the epidermal pavement cells of the Arabidopsis cotyledon, ROP2 and RIC4 positively regulate actin polymerization to form lobes and also affect PIN1 protein localization to alter auxin efflux. Alternatively, ROP6 and RIC1 positively regulate microtubule polymerization, leading to constrictions that ultimately form indentations. The outcome of this pathway leads to the puzzle-piece morphology of these cells.
Paper: Auxin Activity: Past, present, and Future. Tara A. Enders, et al. Am J Bot. ;102(2):180-196. PMC4854432, Fig. 6
Pathway figure: The ABP1 auxin signaling pathway
